Essential Medicinal Chemistry of Cannabidiol (CBD)
The Essential Medicinal Chemistry of Cannabidiol (CBD). Kathryn M. Nelson, et al. J Med Chem. ;63(21):12137-12155. PMC7666069, F2

The biosynthetic pathway of cannabinoids is the result of the intersection of three metabolic pathways in Cannabis sp.
